4,4'-dichlorodiphenyl sulfone
Gallus gallus, Comparative Toxicogenomics Database, MeSH C034224

4,4'-dichlorodiphenyl sulfone results in decreased expression of mRNA:
- AVD, IGF1, LBFABP (PMID 33683738)

4,4'-dichlorodiphenyl sulfone results in increased expression of mRNA:
- CYP1A4, PDK4, VTG2 (PMID 33683738)

Interactions in context:
- 4,4'-dichlorodiphenyl sulfone inhibits the reaction [[6-fluorotestosterone co-treated with Norgestrel] binds to and results in increased activity of AR protein] (PMID 33049310)
- 4,4'-dichlorodiphenyl sulfone binds to and results in increased activity of ESR1 protein (PMID 33049310)
